Curated chemical-gene interactions, Comparative Toxicogenomics Database
Organism: Homo sapiens

The compound results in decreased activity of protein:
- EGFR (PMID 28237877)

Compound: rociletinib (MeSH C000589977)
